Relations of Homo sapiens KCNJ11 in PhosphoSitePlus, through Pathway Commons

KCNJ11 has its phosphorylation controlled by CAMK2A [PMID 23223335, 24101510]; CAMK2D [PMID 23223335, 24101510].